Automatic matches of the figure's words to Homo sapiens gene names (unchecked): CTLA4, TRA, TRB, TRD, TRG

Caption: CTLA-4 signaling pathway. CTLA-4, cytotoxic T lymphocyte-associated protein 4; TCR, T cell receptor; DC, dendritic cell; MHC, major histocompatibility complex.
Paper: Current progress and prospect of immune checkpoint inhibitors in hepatocellular carcinoma. Zhu Zeng, et al. Oncol Lett. 2020 Oct;20(4):45. PMC7412709, F2
Pathway figure: CTLA-4 signaling pathway
